Pathway: IMP biosynthesis via salvage pathway
Organism: Streptococcus pyogenes serotype M3 (strain ATCC BAA-595 / MGAS315)

Class: Purine metabolism

Sub-pathway: IMP from hypoxanthine
Step 1 of 1: Hypoxanthine-guanine phosphoribosyltransferase, gene hpt (SpyM3_0011), UniProt P0DD40, EC 2.4.2.8
  hypoxanthine + 5-phospho-alpha-D-ribose 1-diphosphate => IMP + diphosphate [RHEA:17973]
  guanine + 5-phospho-alpha-D-ribose 1-diphosphate => GMP + diphosphate [RHEA:25424]
  Cofactors: Mg(2+)
  Location: Cytoplasm
  Evidence for the pathway: by similarity
